Reaction: 3-Dimethylallyl-4-hydroxybenzoate + 3-Amino-4,7-dihydroxy-8-chlorocoumarin <-> Clorobiocic acid (SABIO-RK)